Pathway: L-threonine biosynthesis
Organism: Solibacter usitatus (strain Ellin6076)

Class: Amino-acid biosynthesis

Sub-pathway: L-threonine from L-aspartate
Step 4 of 5: Homoserine kinase, gene thrB (Acid_0902), UniProt Q02AL5, EC 2.7.1.39
  L-homoserine + ATP = O-phospho-L-homoserine + ADP + H(+) [RHEA:13985]
  Location: Cytoplasm
  Function: Catalyzes the ATP-dependent phosphorylation of L-homoserine to L-homoserine phosphate.
  Evidence for the pathway: by sequence model
